Pathway figure: MHC class I antigen presentation pathway
Paper: Cancer Immune Evasion Through Loss of MHC Class I Antigen Presentation. Karthik Dhatchinamoorthy, et al. Front Immunol. 2021;12:636568. PMC7986854, F1
Automatic matches of the figure's words to Homo sapiens gene names (unchecked): TAPBPL, B2M, TAP1, TAP2, ABCB9

Caption: The MHC class I antigen presentation pathway. Cellular proteins are hydrolyzed by the ubiquitin-proteosome pathway into oligopeptides, which are subsequently transported into endoplasmic reticulum through the TAP transporter. In the ER these peptides may be further trimmed by ERAP1 and then peptides of the right length and sequence bind to MHC I molecules with the help of Tapasin in a peptide-loading complex containing Tapasin, TAP, calreticulim, and ERP57, or the with the help of TAPBPR. After MHCI molecules bind peptide, they are transported to the cell surface for display to CD8+ T cells.
